[Sulfatase]-L-cysteine
KEGG compound C21740

[Properties]
* Formula: C3H6N2OSR2

[Reactions]
* [Sulfatase]-L-cysteine + Oxygen + 2 Thiol <=> [Sulfatase]-3-oxo-L-alanine + Hydrogen sulfide + Oxidized thiol-containing reductant + H2O (R11878, EC 1.8.3.7)

[Comment]
* Generic compound in reaction hierarchy
* R = sulfatase

[Cross-references]
* PubChem: 350078317
